RENBP
Organism: Homo sapiens
Identifier: P51606
Protein name: N-acylglucosamine 2-epimerase

Regulation collected from pathway and interaction resources:
1. REN (Renin) inhibits RENBP [HPRD, Wang; PMID 11098137]
2. Binding partners, no direction known: ZBED1 [HPRD, SPIKE; PMID 16189514, 16713569]

Intercellular roles and location: intracellular